Organism: Homo sapiens

Steps, following the curated links (steps without a link are placed after those that make their inputs):

1. Hydrolysis
P1,P4-Bis(5'-guanosyl) tetraphosphate + H2O -> GMP + GTP
Takes place in: cell
Catalyst: NUDT2
Where:
  GMP = guanosine 5'-monophosphate
Leads to: step 2, step 14, step 13

2. Hydrolysis
GTP + H2O -> GDP + Orthophosphate
Takes place in: cell
Catalyst: CANT1 | ENTPD3 | ENTPD1
Leads to: step 11, step 9, step 10

3. Hydrolysis
P1,P4-Bis(5'-xanthosyl) tetraphosphate + H2O -> XMP + XTP
Takes place in: cell
Catalyst: NUDT2
Where:
  XMP = 5'-xanthylic acid
Leads to: step 4

4. Hydrolysis
H2O + XTP -> Pyrophosphate + XMP
Takes place in: cell
Catalyst: ITPA
Leads to: step 27, step 25

5. Hydrolysis
H2O + ITP -> IDP + Orthophosphate
Takes place in: cell
Catalyst: ENTPD3 | CANT1 | ENTPD1
Leads to: step 7, step 6

6. Hydrolysis
H2O + IDP -> Orthophosphate + IMP
Takes place in: cell
Catalyst: ENTPD4 | ENTPD6 | CANT1 | ENTPD5
Leads to: step 24

7. Hydrolysis
IDP + H2O -> IMP + Orthophosphate
Takes place in: cell
Catalyst: ENTPD1 | CANT1 | ENTPD3
Leads to: step 24

8. Phosphorylation
ADP + Phosphoenol-pyruvic acid -> ATP + Pyruvic acid
Takes place in: cell
Catalyst: PKLR | PKM2
Leads to: step 28

9. Hydrolysis
H2O + GDP -> GMP + Orthophosphate
Takes place in: cell
Catalyst: CANT1 | ENTPD6 | ENTPD4 | ENTPD5
Leads to: step 23

10. Hydrolysis
H2O + GDP -> GMP + Orthophosphate
Takes place in: cell
Catalyst: ENTPD1 | CANT1 | ENTPD3
Leads to: step 23

11. Oxidation/reduction
Reduced thioredoxin + GDP -> Oxidized thioredoxin + dGDP + H2O
Takes place in: cell
Catalyst: RRM2 | RRM1
Where:
  Oxidized thioredoxin = thioredoxin disulfide
Leads to: step 36

12. Phosphorylation
Phosphoenol-pyruvic acid + GDP -> GTP + Pyruvic acid
Takes place in: cell
Catalyst: PKM2 | PKLR
Leads to: step 14, step 13, step 16

13. Lyase process
GTP -> 3',5'-Cyclic GMP + Pyrophosphate
Takes place in: cell
Catalyst: GUCY1A3 (GUCY1A1) | GUCY1B2 | NPR2 | GUCY2C | GUCY2D | NPR1 | GUCY1B3 (GUCY1B1) | GUCY1A2 | GUCY2F
Leads to: step 15

14. Lyase process
GTP -> 3',5'-Cyclic GMP + Pyrophosphate
Takes place in: cell
Catalyst: ADCY5 | SAC (ADCY10) | ADCY6 | ADCY7 | ADCY1 | ADCY4 | ADCY3 | ADCY9 | ADCY8 | ADCY2
Leads to: step 15

15. Hydrolysis
3',5'-Cyclic GMP + H2O -> GMP
Takes place in: cell
Catalyst: PDE6D | PDE7A | PDE8B | PDE5A | PDE3B | PDE10A | PDE6G | PDE3A | PDE6B | PDE6A | PDE1B | PDE2A | PDE4B | PDE8A | PDE4D | PDE6H | PDE4A | PDE1A | PDE7B | PDE6C | PDE1C | PDE4C | PDE9A
Leads to: step 26

16. Hydrolysis
GTP + H2O -> Pyrophosphate + GMP
Takes place in: cell
Catalyst: ITPA

17. Transference
D-5-Phospho-ribosyl 1-diphosphate + H2O + L-Glutamine -> L-Glutamic acid + 5-Phospho-ribosyl-1-amine + Pyrophosphate
Takes place in: cell
Catalyst: PPAT
Where:
  D-5-Phospho-ribosyl 1-diphosphate = 5-O-phosphono-alpha-D-ribofuranosyl diphosphate
  5-Phospho-ribosyl-1-amine = 5-phospho-beta-D-ribosylamine
Leads to: step 18

18. Ligation
5-Phospho-ribosyl-1-amine + Glycine + ATP -> ADP + Orthophosphate + 5'-Phospho-ribosyl-glycinamide
Takes place in: cell
Catalyst: GART
Where:
  5'-Phospho-ribosyl-glycinamide = N(1)-(5-phospho-D-ribosyl)glycinamide
Leads to: step 19

19. Methylation reaction
5'-Phospho-ribosyl-glycinamide + 10-Formyl-tetrahydro-folic acid -> L-Tetrahydro-folic acid + 5'-Phospho-ribosyl-N-formyl-glycinamide
Takes place in: cell
Catalyst: GART
Where:
  5'-Phospho-ribosyl-N-formyl-glycinamide = N(2)-formyl-N(1)-(5-phospho-D-ribosyl)glycinamide
Leads to: step 20

20. Ligation
5'-Phospho-ribosyl-N-formyl-glycinamide + ATP + H2O + L-Glutamine -> ADP + L-Glutamic acid + 5'-Phospho-ribosyl-N-formyl-glycinamidine + Orthophosphate
Takes place in: cell
Catalyst: PFAS
Where:
  5'-Phospho-ribosyl-N-formyl-glycinamidine = 2-formamido-N(1)-(5-phospho-D-ribosyl)acetamidine
Leads to: step 21

21. Ligation
5'-Phospho-ribosyl-N-formyl-glycinamidine + ATP -> 5'-Phospho-ribosyl-5-amino-imidazole + ADP
Takes place in: cell
Catalyst: GART
Where:
  5'-Phospho-ribosyl-5-amino-imidazole = 5-amino-1-(5-phospho-beta-D-ribosyl)imidazole

22. Hydrolysis
H2O + ITP -> IMP + Pyrophosphate
Takes place in: cell
Catalyst: ITPA
Leads to: step 24

23. Oxidation/reduction
NADPH + GMP -> IMP + NADP+ + NH3
Takes place in: cell
Catalyst: GMPR2 | GMPR
Leads to: step 24

24. Oxidation/reduction
IMP + H2O + NAD+ -> XMP + NADH
Takes place in: cell
Catalyst: IMPDH1 | IMPDH2
Leads to: step 27, step 25

25. Ligation
ATP + L-Glutamine + H2O + XMP -> GMP + Pyrophosphate + AMP + L-Glutamic acid
Takes place in: cell
Catalyst: GMPS
Leads to: step 26, step 23

26. Dephosphorylation
GMP + H2O -> Guanosine + Orthophosphate
Takes place in: cell
Catalyst: NT5C | NT5C2 | NT5C3 (NT5C3A) | NT5E | NT5C1B | NT5M

27. Dephosphorylation
XMP + H2O -> Xanthosine + Orthophosphate
Takes place in: cell
Catalyst: NT5M | NT5C3 (NT5C3A) | NT5E | NT5C2 | NT5C1B | NT5C

28. Lyase process
ATP -> Pyrophosphate + 3',5'-Cyclic AMP
Takes place in: cell
Catalyst: ADCY1 | SAC (ADCY10) | ADCY4 | ADCY9 | ADCY2 | ADCY6 | ADCY8 | ADCY5 | ADCY7 | ADCY3
Leads to: step 29

29. Hydrolysis
H2O + 3',5'-Cyclic AMP -> AMP
Takes place in: cell
Catalyst: PDE9A | PDE4C | PDE6D | PDE4B | PDE4D | PDE8B | PDE7A | PDE2A | PDE3A | PDE4A | PDE10A | PDE6G | PDE3B | PDE6H | PDE1B | PDE5A | PDE1A | PDE6C | PDE7B | PDE8A | PDE6A | PDE6B | PDE1C
Leads to: step 39, step 42

30. Hydrolysis
ATP + H2O -> ADP + Orthophosphate
Takes place in: cell
Catalyst: ENTPD2
Leads to: step 32, step 33

31. Hydrolysis
H2O + ATP -> ADP + Orthophosphate
Takes place in: cell
Catalyst: ENTPD3 | CANT1 | ENTPD1
Leads to: step 32, step 33

32. Hydrolysis
H2O + ADP -> AMP + Orthophosphate
Takes place in: cell
Catalyst: ENTPD1 | CANT1 | ENTPD3
Leads to: step 42, step 39

33. Oxidation/reduction
Reduced thioredoxin + ADP -> Oxidized thioredoxin + dADP + H2O
Takes place in: cell
Catalyst: RRM2 | RRM1
Leads to: step 34

34. Phosphorylation
dADP + Phosphoenol-pyruvic acid -> Pyruvic acid + dATP
Takes place in: cell
Catalyst: PKM2 | PKLR

35. Phosphorylation
Adenosine + ATP -> ADP + AMP
Takes place in: cell
Catalyst: ADK
Leads to: step 39

36. Phosphorylation
Phosphoenol-pyruvic acid + dGDP -> dGTP + Pyruvic acid
Takes place in: cell
Catalyst: PKLR | PKM2
Leads to: step 37

37. Hydrolysis
H2O + dGTP -> dGMP + Pyrophosphate
Takes place in: cell
Catalyst: ITPA
Where:
  dGMP = 2'-deoxyguanosine 5'-monophosphate
Leads to: step 38

38. Dephosphorylation
dGMP + H2O -> Deoxy-guanosine + Orthophosphate
Takes place in: cell
Catalyst: NT5C1B | NT5M | NT5C2 | NT5C3 (NT5C3A) | NT5E | NT5C
Where:
  Deoxy-guanosine = 2'-deoxyguanosine

39. Hydrolysis
H2O + AMP -> NH3 + IMP
Takes place in: cell
Catalyst: AMPD2 | AMPD1 | AMPD3
Leads to: step 40

40. Dephosphorylation
H2O + IMP -> Inosine + Orthophosphate
Takes place in: cell
Catalyst: NT5C2 | NT5C3 (NT5C3A) | NT5C | NT5M | NT5E | NT5C1B

41. Hydrolysis
Guanine + H2O -> Xanthine + NH3
Takes place in: cell
Catalyst: GDA
Leads to: step 50

42. Dephosphorylation
AMP + H2O -> Adenosine + Orthophosphate
Takes place in: cell
Catalyst: NT5C | NT5M | NT5C2 | NT5C1B | NT5E | NT5C3 (NT5C3A)
Leads to: step 43

43. Hydrolysis
Adenosine + H2O -> NH3 + Inosine
Takes place in: cell
Catalyst: ADA

44. Dephosphorylation
H2O + dAMP -> Deoxy-adenosine + Orthophosphate
Takes place in: cell
Catalyst: NT5C3 (NT5C3A) | NT5E | NT5C | NT5C2 | NT5C1B | NT5M
Where:
  dAMP = 2'-deoxyadenosine 5'-monophosphate
  Deoxy-adenosine = 2'-deoxyadenosine

45. Hydrolysis
Deoxy-adenosine + H2O -> Deoxy-inosine + NH3
Takes place in: cell
Catalyst: ADA
Where:
  Deoxy-inosine = 2'-deoxyinosine

46. Phosphorylation
ATP + Sulfuric acid -> Pyrophosphate + Adenosine-5'-phospho-sulfate
Takes place in: cell
Catalyst: PAPSS2 | PAPSS1
Where:
  Adenosine-5'-phospho-sulfate = 5'-adenylyl sulfate
Leads to: step 47

47. Phosphorylation
ATP + Adenosine-5'-phospho-sulfate -> 3'-Phospho-adenosine-5'-phospho-sulfate + ADP
Takes place in: cell
Catalyst: PAPSS2 | PAPSS1
Where:
  3'-Phospho-adenosine-5'-phospho-sulfate = 3'-phospho-5'-adenylyl sulfate

48. Ligation
GTP + L-Aspartic acid + IMP -> GDP + Orthophosphate + Adenylo-succinic acid
Takes place in: cell
Catalyst: ADSS (ADSS2) | ADSSL1 (ADSS1)
Where:
  Adenylo-succinic acid = N(6)-(1,2-dicarboxyethyl)-AMP

49. Ligation
L-Aspartic acid + ATP + 5'-Phospho-ribosyl-5-amino-imidazole-4-carboxylic acid -> 5'-Phospho-ribosyl-4-(N-succino-carboxamide)-5-amino-imidazole + Orthophosphate + ADP
Takes place in: cell
Catalyst: PAICS
Where:
  5'-Phospho-ribosyl-5-amino-imidazole-4-carboxylic acid = 5-amino-1-(5-phospho-D-ribosyl)imidazole-4-carboxylic acid
  5'-Phospho-ribosyl-4-(N-succino-carboxamide)-5-amino-imidazole = SAICAR

50. Oxidation/reduction
O2 + Xanthine + H2O -> Uric acid + H2O2
Takes place in: cell
Catalyst: XDH
Where:
  Uric acid = 7,9-dihydro-1H-purine-2,6,8(3H)-trione

51. Methylation reaction
10-Formyl-tetrahydro-folic acid + 5'-Phospho-ribosyl-4-carboxamido-5-amino-imidazole -> 5'-Phospho-ribosyl-4-carboxamido-5-formamido-imidazole + L-Tetrahydro-folic acid
Takes place in: cell
Catalyst: ATIC
Where:
  5'-Phospho-ribosyl-4-carboxamido-5-amino-imidazole = AICA ribonucleotide
  5'-Phospho-ribosyl-4-carboxamido-5-formamido-imidazole = 5-formamido-1-(5-phospho-D-ribosyl)imidazole-4-carboxamide

52. Hydrolysis
dITP + H2O -> Pyrophosphate + dIMP
Takes place in: cell
Catalyst: ITPA
Where:
  dIMP = 2'-deoxyinosine-5'-monophosphate

53. Hydrolysis
H2O + ADP-5-ribose -> AMP + D-Ribose 5-phosphate
Takes place in: cell
Catalyst: NUDT9 | NUDT5
Where:
  ADP-5-ribose = ADP-D-ribose

54. Hydrolysis
H2O + Allantoic acid -> Urea + Ureido-glycolic acid
Takes place in: cell
Catalyst: ALLC

Members (sub-pathways included) (104): ADA, ADCY1, ADCY10, ADCY2, ADCY3, ADCY4, ADCY5, ADCY6, ADCY7, ADCY8, ADCY9, ADK, ADSL, ADSS1, ADSS2, AK1, AK2, AK4, AK5, ALLC, AMPD1, AMPD2, AMPD3, APRT, ATIC, CANT1, ENTPD1, ENTPD2, ENTPD3, ENTPD4, ENTPD5, ENTPD6, GART, GDA, GMPR, GMPR2, GMPS, GUCY1A1, GUCY1A2, GUCY1B1, GUCY1B2, GUCY2C, GUCY2D, GUCY2F, GUK1, HPRT1, IMPDH1, IMPDH2, ITPA, NME1, NME2, NME3, NME4, NME5, NME6, NME7, NPR1, NPR2, NT5C, NT5C1B, NT5C2, NT5C3A, NT5E, NT5M, NUDT2, NUDT5, NUDT9, PAICS, PAPSS1, PAPSS2, PDE10A, PDE1A, PDE1B, PDE1C, PDE2A, PDE3A, PDE3B, PDE4A, PDE4B, PDE4C, PDE4D, PDE5A, PDE6A, PDE6B, PDE6C, PDE6D, PDE6G, PDE6H, PDE7A, PDE7B, PDE8A, PDE8B, PDE9A, PFAS, PKLR, PKM, PNP, PPAT, PRPS1L1, PRPS2, RRM1, RRM2, TYMP, XDH
Rattus norvegicus genes: Prps1

Name of the pathway: Purine nucleotides and Nucleosides metabolism ( Purine nucleotides and Nucleosides metabolism )
INOH (Pathway Commons 12) MI0036711; GO: purine nucleotide metabolic process (GO:0006163)

Child pathways:
- ATP + GMP = ADP + GDP ( Purine nucleotides and Nucleosides metabolism ) (followed by: ; ; ; ; ; )
- ATP + IDP = ADP + ITP ( Purine nucleotides and Nucleosides metabolism ) (followed by: ; )
- ATP + AMP = 2 ADP ( Purine nucleotides and Nucleosides metabolism ) (followed by: ; ; )
- ATP + GDP = ADP + GTP ( Purine nucleotides and Nucleosides metabolism ) (followed by: ; ; ; ; ; )
- ATP + D-Ribose 5-phosphate = AMP + D-5-Phospho-ribosyl 1-diphosphate ( Purine nucleotides and Nucleosides metabolism ) (followed by: )
- IMP + Pyrophosphate = Hypoxanthine + D-5-Phospho-ribosyl 1-diphosphate ( Purine nucleotides and Nucleosides metabolism ) (followed by: ; )
- GMP + Pyrophosphate = Guanine + D-5-Phospho-ribosyl 1-diphosphate ( Purine nucleotides and Nucleosides metabolism ) (followed by: ; )
- XMP + Pyrophosphate = Xanthine + D-5-Phospho-ribosyl 1-diphosphate ( Purine nucleotides and Nucleosides metabolism ) (followed by: ; )
- GMP + Pyrophosphate = Guanine + D-5-Phospho-ribosyl 1-diphosphate ( Purine nucleotides and Nucleosides metabolism ) (followed by: ; )
- ATP + ADP = ADP + ATP ( Purine nucleotides and Nucleosides metabolism ) (followed by: ; ; )
- Adenosine + Orthophosphate = Adenine + D-Ribose 1-phosphate ( Purine nucleotides and Nucleosides metabolism ) (followed by: ; )
- ATP + dGDP = ADP + dGTP ( Purine nucleotides and Nucleosides metabolism ) (followed by: ; )
- AMP + Pyrophosphate = Adenine + D-5-Phospho-ribosyl 1-diphosphate ( Purine nucleotides and Nucleosides metabolism ) (followed by: )
- AMP + Pyrophosphate = Adenine + D-5-Phospho-ribosyl 1-diphosphate ( Purine nucleotides and Nucleosides metabolism ) (followed by: )
- Guanosine + Orthophosphate = Guanine + D-Ribose 1-phosphate ( Purine nucleotides and Nucleosides metabolism ) (followed by: )
- Adenylo-succinic acid = AMP + Fumaric acid ( Purine nucleotides and Nucleosides metabolism ) (followed by: )
- ATP + dAMP = ADP + dADP ( Purine nucleotides and Nucleosides metabolism ) (followed by: )
- Deoxy-adenosine + Orthophosphate = 2-Deoxy-D-ribose 1-phosphate + Adenine ( Purine nucleotides and Nucleosides metabolism ) (followed by: )
- 5'-Phospho-ribosyl-4-(N-succino-carboxamide)-5-amino-imidazole = 5'-Phospho-ribosyl-4-carboxamido-5-amino-imidazole + Fumaric acid ( Purine nucleotides and Nucleosides metabolism ) (followed by: )
- IMP + H2O = 5'-Phospho-ribosyl-4-carboxamido-5-formamido-imidazole ( Purine nucleotides and Nucleosides metabolism ) (followed by: )
- 5'-Phospho-ribosyl-5-amino-imidazole-4-carboxylic acid = 5'-Phospho-ribosyl-5-amino-imidazole + CO2 ( Purine nucleotides and Nucleosides metabolism ) (followed by: )
- Xanthosine + Orthophosphate = Xanthine + D-Ribose 1-phosphate ( Purine nucleotides and Nucleosides metabolism ) (followed by: )
- 5'-Phospho-ribosyl-4-carboxamido-5-amino-imidazole + Pyrophosphate = 5-Amino-4-imidazole-carboxyamide + D-5-Phospho-ribosyl 1-diphosphate ( Purine nucleotides and Nucleosides metabolism ) (followed by: )
- ATP + dIDP = ADP + dITP ( Purine nucleotides and Nucleosides metabolism ) (followed by: )
- Deoxy-inosine + Orthophosphate = 2-Deoxy-D-ribose 1-phosphate + Hypoxanthine ( Purine nucleotides and Nucleosides metabolism )
- Inosine + Orthophosphate = Hypoxanthine + D-Ribose 1-phosphate ( Purine nucleotides and Nucleosides metabolism )
- ATP + dGMP = ADP + dGDP ( Purine nucleotides and Nucleosides metabolism )
- Deoxy-guanosine + Orthophosphate = 2-Deoxy-D-ribose 1-phosphate + Guanine ( Purine nucleotides and Nucleosides metabolism )
- ATP + dADP = ADP + dATP ( Purine nucleotides and Nucleosides metabolism )